EC 1.13.11.52: indoleamine 2,3-dioxygenase (BRENDA) (part 3 of 19)
Reaction: D-tryptophan + O2 = N-formyl-D-kynurenine
Substrates and products in Homo sapiens: 5-benzyloxy-DL-tryptophan + O2 -> ? (1 mM, 1% activity relative to L-tryptophan, 50 mM potassium phosphate, pH 6.5, 10 mM ascorbic acid, 0.01 mM methylene blue, 0.1 mg catalase, 37°C, 10 min) [Southan 1996]; 5-bromo-DL-tryptophan + O2 -> ? (1 mM, 36% activity relative to L-tryptophan, 50 mM potassium phosphate, pH 6.5, 10 mM ascorbic acid, 0.01 mM methylene blue, 0.1 mg catalase, 37°C, 10 min) [Southan 1996]; 5-fluoro-DL-tryptophan + O2 -> ? (1 mM, 46% activity relative to L-tryptophan, 50 mM potassium phosphate, pH 6.5, 10 mM ascorbic acid, 0.01 mM methylene blue, 0.1 mg catalase, 37°C, 10 min) [Southan 1996]; 5-hydroxy-L-tryptophan + O2 -> ? (1 mM, 59% activity relative to L-tryptophan, 50 mM potassium phosphate, pH 6.5, 10 mM ascorbic acid, 0.01 mM methylene blue, 0.1 mg catalase, 37°C, 10 min) [Southan 1996]; 5-methoxy-D,L-tryptophan + O2 -> ? (1 mM, 70% activity relative to L-tryptophan, 50 mM potassium phosphate, pH 6.5, 10 mM ascorbic acid, 0.01 mM methylene blue, 0.1 mg catalase, 37°C, 10 min) [Southan 1996]; 5-methyl-D,L-tryptophan + O2 -> ? (1 mM, 123% activity relative to L-tryptophan, 50 mM potassium phosphate, pH 6.5, 10 mM ascorbic acid, 0.01 mM methylene blue, 0.1 mg catalase, 37°C, 10 min) [Southan 1996]; 6-fluoro-DL-tryptophan + O2 -> ? (1 mM, 38% activity relative to L-tryptophan, 50 mM potassium phosphate, pH 6.5, 10 mM ascorbic acid, 0.01 mM methylene blue, 0.1 mg catalase, 37°C, 10 min) [Southan 1996]; 6-methyl-DL-tryptophan + O2 -> ? (1 mM, 72% activity relative to L-tryptophan, 50 mM potassium phosphate, pH 6.5, 10 mM ascorbic acid, 0.01 mM methylene blue, 0.1 mg catalase, 37°C, 10 min) [Southan 1996]; 6-nitro-L-tryptophan + O2 -> ? (1 mM, 2% activity relative to L-tryptophan, 50 mM potassium phosphate, pH 6.5, 10 mM ascorbic acid, 0.01 mM methylene blue, 0.1 mg catalase, 37°C, 10 min) [Southan 1996]; 7-methyl-DL-tryptophan + O2 -> ? (1 mM, 18% activity relative to L-tryptophan, 50 mM potassium phosphate, pH 6.5, 10 mM ascorbic acid, 0.01 mM methylene blue, 0.1 mg catalase, 37°C, 10 min) [Southan 1996]; alpha-methyl-DL-tryptophan + O2 -> ? (1 mM, 35% activity relative to L-tryptophan, 50 mM potassium phosphate, pH 6.5, 10 mM ascorbic acid, 0.01 mM methylene blue, 0.1 mg catalase, 37°C, 10 min) [Southan 1996]; alpha-N-methyl-L-tryptophan + O2 -> ? (1 mM, 21% activity relative to L-tryptophan, 50 mM potassium phosphate, pH 6.5, 10 mM ascorbic acid, 0.01 mM methylene blue, 0.1 mg catalase, 37°C, 10 min) [Southan 1996]
Substrates and products in Homo sapiens: beta-methyl-DL-tryptophan + O2 -> ? (1 mM, 32% activity relative to L-tryptophan, 50 mM potassium phosphate, pH 6.5, 10 mM ascorbic acid, 0.01 mM methylene blue, 0.1 mg catalase, 37°C, 10 min) [Southan 1996]; L-tryptophan ethyl ester + O2 -> ? (1 mM, 14% activity relative to L-tryptophan, 50 mM potassium phosphate, pH 6.5, 10 mM ascorbic acid, 0.01 mM methylene blue, 0.1 mg catalase, 37°C, 10 min) [Southan 1996]; L-tryptophan methyl ester + O2 -> ? (1 mM, 15% activity relative to L-tryptophan, 50 mM potassium phosphate, pH 6.5, 10 mM ascorbic acid, 0.01 mM methylene blue, 0.1 mg catalase, 37°C, 10 min) [Southan 1996]; N-acetyl-L-tryptophan + O2 -> ? (1 mM, 3% activity relative to L-tryptophan, 50 mM potassium phosphate, pH 6.5, 10 mM ascorbic acid, 0.01 mM methylene blue, 0.1 mg catalase, 37°C, 10 min) [Southan 1996]; serotonin + O2 -> ? [Takikawa 2005]; Trp + O2 -> formylkynurenine [Vottero 2006]; L-Trp + O2 -> L-formylkynurenine (proposed reaction mechanism involves the proton abstraction by iron-bound dixoygen. The O-O bond is precisely controlled by the heme proximal and distal environment and is not cleaved before the incorporation of both oxygen atoms into the substrate) [Sugimoto 2006]; 5-hydroxy-L-tryptophan + O2 -> (2S)-4-(2-amino-5-hydroxyphenyl)-2-(formylamino)-4-oxobutanoic acid [Austin 2009]; 5-fluoro-tryptophan + O2 -> 4-(2-amino-5-fluorophenyl)-2-(formylamino)-4-oxobutanoic acid [Basran 2008]; 5-fluoro-tryptophan + O2 -> ? [Basran 2008]; 5-hydroxy-tryptophan + O2 -> 4-(2-amino-5-hydroxyphenyl)-2-(formylamino)-4-oxobutanoic acid [Basran 2008]; 5-methyl-tryptophan + O2 -> 4-(2-amino-5-methylphenyl)-2-(formylamino)-4-oxobutanoic acid [Basran 2008]; L-tryptophan + O2 -> N-formyl-L-kynurenine (no activity with D-tryptophan) [Basran 2008]; no activity with tryptophanol, indole-3-propionic acid, tryptamine, N-methyl-Trp [Basran 2008]; L-tryptophan + O2 -> N-formylkynurenine [Chauhan 2008, Macchiarulo 2009, Rafice 2009, Nakashima 2008, Curti 2009, Lu 2009, Fukumura 2009, Nickel 2009, Kumar 2008b, Yue 2009]; docking calculations and spatial coarse graining simulations are used to determine the molecular basis of substrate recognition, enhancer binding and conformational transitions of IDO in response to these events [Macchiarulo 2007]; tryptophan + O2 -> N-formylkynurenine (if the cellular environment protects indoleamine 2,3-dioxygenase from oxidation to the ferric form, no additional electron donor might by required for indolamine 2,3-dioxygenase activity in intact tissues) [Werner 2007]
Substrates and products in Homo sapiens: D-tryptophan + O2 -> N-formyl-D-kynurenine (the initial deprotonation reaction of the indole NH group in hTDO is carried out by the evolutionarily conserved distal His. stereospecificity of hTDO is determined by the efficiency of the dioxygen chemistry) [Batabyal 2007]; L-tryptophan + O2 -> N-formyl-L-kynurenine (the initial deprotonation reaction of the indole NH group in hTDO is carried out by the evolutionarily conserved distal His. stereospecificity of hTDO is determined by the efficiency of the dioxygen chemistry) [Batabyal 2007]; 5-fluorotryptophan + O2 -> ? [Rafice 2009]; 5-hydroxytryptophan + O2 -> ? [Rafice 2009]; 5-methyltryptophan + O2 -> ? [Rafice 2009]; 6-fluorotryptophan + O2 -> ? [Rafice 2009]; D-tryptophan + O2 -> ? [Rafice 2009]; 1-methyl-L-tryptophan + O2 -> ? [Lu 2009]; D-tryptophan + O2 -> N-formyl-D-kynurenine (low activity) [Capece 2011]; L-tryptophan + O2 -> N-formyl-L-kynurenine (highly preferred substrate, T342 plays a pivotal role in controlling the substrate stereoselectivity of hTDO) [Capece 2011]; 1-methyl-D-tryptophan + O2 -> N-methyl-N-formyl-D-kynurenine [Pantouris 2014]; 1-methyl-L-tryptophan + O2 -> N-methyl-N-formyl-L-kynurenine [Pantouris 2014, Booth 2015]; 5-fluoro-DL-tryptophan + O2 -> 5-fluoro-N-formyl-DL-kynurenine [Pantouris 2014]; 5-hydroxy-L-tryptophan + O2 -> 5-hydroxy-N-formyl-L-kynurenine [Pantouris 2014, Booth 2015]; 5-methoxy-DL-tryptophan + O2 -> 5-methoxy-N-formyl-DL-kynurenine [Pantouris 2014]; 5-methyl-DL-tryptophan + O2 -> 5-methyl-N-formyl-DL-kynurenine [Pantouris 2014, Booth 2015]; 5-methyl-DL-tryptophan + O2 -> 5-methyl-N-formyl-DL-kynurenine (high activity) [Pantouris 2014]; 6-methyl-DL-tryptophan + O2 -> 6-methyl-N-formyl-DL-kynurenine [Pantouris 2014]; substrate specificity, overview. Replacement of the 5-methoxy group by a methyl group has a negative influence in the binding of the molecule, decreasing its affinity threefold. 5-HO-L-Trp and melatonin are no substrates for IDO2 [Pantouris 2014]; using a cytochrome b5-based activating system, the initial rates of O2 decay with a Clark-type oxygen electrode at physiologically-relevant levels of both substrates are measured. Kinetics are also studied in the presence of two inhibitory substrate analogues: 1-methyl L-tryptophan and norharmane. Quantitative analysis supports a steady-state rather than a rapid equilibrium kinetic mechanism, where the rates of individual pathways, leading to a ternary complex, are significantly different, and the overall rate of catalysis depends on contributions of both routes. One path, where O2 binds to ferrous hIDO1 first, is faster than the second route, which starts with the binding of L-Trp. L-Trp complexation with free ferrous hIDO1 is more rapid than that of O2. As the level of L-Trp increases, the slower route becomes a significant contributor to the overall rate, resulting in observed substrate inhibition. When 1-Me-L-Trp is the only indoleamine in the reaction mixture, it is a very slow substrate for hIDO1 [Kolawole 2015]
Substrates and products in Homo sapiens: D-tryptophan + O2 -> N-formyl-D-kynurenine (D-Trp is a substrate of hIDO1 but has very low affinity) [Nienhaus 2017]; the heme enzyme catalyzes the oxidative cleavage of the Ltryptophan indole ring [Nienhaus 2017]; 5-fluoro-L-tryptophan + O2 -> 5-fluoro-N-formyl-L-kynurenine [Booth 2015]; 5-methoxy-L-tryptophan + O2 -> 5-methoxy-N-formyl-L-kynurenine [Booth 2015]; beta-[3-benzo(b)thienyl]-L-alanine + O2 -> ? [Booth 2015]; indole-3-propionic acid + O2 -> ? (altered kinetics for IPA (very long lag phase) as being consistent with a role for the ammonium group in stabilizing the ferric superoxide complex (via the radical pathway). The rate-limiting steps are different from the other substrates examined so that Compound II does not accumulate, but product formation is still possible, product formation ananlysis by LC-MS) [Booth 2015]; formation of ferrous-oxy hIDO and comparison with the ternary complex, overview [Booth 2015]; L-tryptophan + O2 -> N-formyl-L-kynurenine (the enzyme has broad substrate specificity for various indoleamines such as L-tryptophan and serotonin. It catalyzes the oxidation of the pyrrole ring of tryptophan to form N-formylkynurenine, which is later metabolized to formic acid and kynurenine) [Gonzalez Esquivel 2017]; L-tryptophan + O2 -> N-formyl-L-kynurenine (the reaction involves cleavage of the C2=C3 double bond in the Trp indole ring and insertion of two atomic oxygens from the iron-bound O2 into the indole 2 and 3 position) [Yanagisawa 2019]
Cofactors in Homo sapiens: heme (enzyme contains heme) [Badawy 1979]; heme (the already active reduced holoenzyme does not require haematin for activity, the heme-free predominant apoenzyme does) [Badawy 1979]; heme [Littlejohn 2000, Takikawa 2005, Papadopoulou 2005, Samelson-Jones 2006, Austin 2009, Chauhan 2008, King 2007, Batabyal 2007, Thomas 2007, Yuasa 2007, Macchiarulo 2009, Rafice 2009, Nakashima 2008, Curti 2009, Lu 2009, Fukumura 2009, Nickel 2009, Kumar 2008a, Kumar 2008b, Yue 2009, Zelante 2009, Arefayene 2009, Nishizawa 2010, Yanagisawa 2010, Pearson 2010]; heme [Lu 2010, Matsuno 2010, Soerensen 2011, Juergens 2010, Di Pucchio 2010, Matteoli 2010, Mailankot 2010, Jiang 2010, Davydov 2010, Tattevin 2010, Roehrig 2010, Mao 2011, Mouratidis 2010, Orabona 2011, Capece 2010, Fatokun 2013, Capece 2011, Kuo 2012, Pantouris 2014, Nienhaus 2017, Cheng 2014, Tomek 2017, Eleftheriadis 2015, Yuasa 2015, Wu 2015]; heme [Li 2017, Costabile 2017, Ning 2021]; heme (characterization of the heme environment, strong proximal Fe-His bond and strond H-bonding and/or steric interactions between L-Trp and dioxygen in the distal pocket are likely crucial for the enzymatic activity of the recombinant enzyme) [Terentis 2002]; heme (hemoprotein. The use of ALA, the biosynthetic precursor of protoporphyrin IX, coupled with metal-affinity chromatography and size exclusion chromatography produces 6His-IDP with a protein to heme ratio of 1:2.2) [Austin 2004]; O2- [Thomas 1999]; heme (none of the polar amino acid residues in the distal heme pocket are essential for activity. The O-O bond is precisely controlled by the heme proximal and distal environment and is not cleaved before the incorporation of both oxygen atoms into the substrate) [Sugimoto 2006]; heme (IDO is active when the heme iron is in the ferrous (Fe2+) form and inactive when it is in ferric (Fe3+) form) [John 2010]; heme (the active-site heme is essential for IDO dioxygenase activity, reduction of heme from the ferric (FeIII) to the ferrous (FeII) form facilitates binding of O2 and L-Trp to form the active ternary complex) [Freewan 2013]; heme (ferric heme) [Kolawole 2015, Alvarez 2016, Booth 2015]; heme (heme-containing enzyme) [Gonzalez Esquivel 2017]; heme (the enzyme is heme dependent, requiring the reduction of ferric to ferrous-iron to bind to L-tryptophan) [Gonzalez Esquivel 2017]; heme (heme enzyme. The presence of the diatomic ligand at the heme sixth coordination site in the ternary complex significantly alters the mobility and electronic structure of Trp, most likely resulting in the C2=C3 double bond cleavage in the enzymatic reaction) [Yanagisawa 2019]
Cofactors in Homo sapiens: heme (heme enzyme) [Roehrig 2019]
Metals and ions in Homo sapiens: Fe2+ (heme-containing enzyme) [Fatokun 2013, Capece 2011, Kuo 2012]; Fe2+ (heme-containing enzyme, reduction of heme from the ferric (FeIII) to the ferrous (FeII) form facilitates binding of O2 and L-Trp to form the active ternary complex) [Freewan 2013]; Fe2+ (ferric heme) [Kolawole 2015, Alvarez 2016, Booth 2015]
Activators (+) in Homo sapiens: ascorbic acid (native and recombinant enzyme require methylene blue and ascorbic acid for activity) [Littlejohn 2000]; methylene blue (native and recombinant enzyme require methylene blue and ascorbic acid for activity) [Littlejohn 2000]; gamma-interferon [Littlejohn 2003]; gamma-interferon (activates expression of IDO) [Kai 2004, Daubener 2001]; gamma-interferon (induces IDO expression in a dose-dependent manner) [Meisel 2004]; tumor-necrosis-factor-alpha (costimulation with gamma-interferon) [Daubener 2001]; alpha-interferon (induces de novo synthesis of IDO, but 2 to 3 orders of magnitude less than gamma-IFN) [Yasui 1986]; gamma-interferon (induces de novo synthesis of IDO, 30fold increase in IDO activity) [Yasui 1986]; alpha-interferon (induces IDO expression in monocytes) [Thomas 1999]; beta-interferon (induces IDO expression in monocytes) [Thomas 1999]; gamma-interferon (induces IDO expression) [Thomas 1999]; lipopolysaccharide (induces IDO expression in monocytes) [Thomas 1999]; 1-(1H-indol-3-yl)ethanol (effector) [Lu 2009]; ascorbic acid [Pearson 2010]; cytochrome b5 [Pearson 2010]; methylene blue [Pearson 2010]; NADPH-cytochrome P450 reductase [Pearson 2010]; reactive oxygen intermediates are dispensable for indoleamine 2,3-dioxygenase activity [Juergens 2010]; ascorbate (promotes IDO peroxidase turnover by reducing Compound II) [Freewan 2013]; hydrogen peroxide (activates the peroxidase function of IDO to induce protein oxidation and inhibit dioxygenase activity) [Freewan 2013]; L-Trp is a poor reductant of IDO compound II [Freewan 2013]; ascorbic acid (required) [Pantouris 2014]; methylene blue (required) [Pantouris 2014, Booth 2015]; L-ascorbate (required) [Booth 2015]
Inhibitors (-) in Homo sapiens: NO [Thomas 1994, Thomas 1999]; 1-methyl-DL-tryptophan (competitive inhibition with L-tryptophan, 2 mM, 70% inhibition) [Kudo 2000]; 1-Methyltryptophan (2 mM, 70% inhibition; competitive) [Kudo 2000]; not inhibited by indo-3-acetamide, beta-indoylacetonitrile snd 3-beta-indoleacrylic acid [Kudo 2000]; norharman (2 mM, 98% inhibition, uncompetitive; uncompetitive inhibition, 2 mM, 98% inhibition) [Kudo 2000]; 1-methyl-DL-Trp [Kwidzinski 2003, Ferry 2005]; 2-methylindole [Ferry 2005]; 5-hydroxy-L-Trp [Ferry 2005]; H2O2 (at high concentrations) [Ferry 2005]; N1-acetyl-N2-formyl-5-methoxykynurenine [Ferry 2005]; tryptamine [Ferry 2005, Southan 1996]; 1-methyl-DL-tryptophan [Kai 2004, Matteoli 2010, Mailankot 2010, Eleftheriadis 2012, Eleftheriadis 2015]; 1-benzofuran-DL-tryptophan (1 mM, 43% inhibition relative to L-tryptophan, 50 mM potassium phosphate, pH 6.5, 10 mM ascorbic acid, 0.01 mM methylene blue, 0.1 mg catalase, 37°C, 10 min) [Southan 1996]; 1-benzothiophene-DL-tryptophan (1 mM, 16% inhibition relative to L-tryptophan, 50 mM potassium phosphate, pH 6.5, 10 mM ascorbic acid, 0.01 mM methylene blue, 0.1 mg catalase, 37°C, 10 min) [Southan 1996]; 1-methyl-DL-tryptophan (1 mM, 26% inhibition relative to L-tryptophan, 50 mM potassium phosphate, pH 6.5, 10 mM ascorbic acid, 0.01 mM methylene blue, 0.1 mg catalase, 37°C, 10 min) [Southan 1996]; 2-bromo-L-tryptophan (1 mM, 11% inhibition relative to L-tryptophan, 50 mM potassium phosphate, pH 6.5, 10 mM ascorbic acid, 0.01 mM methylene blue, 0.1 mg catalase, 37°C, 10 min) [Southan 1996]; 2-chloro-L-tryptophan (1 mM, 20% inhibition relative to L-tryptophan, 50 mM potassium phosphate, pH 6.5, 10 mM ascorbic acid, 0.01 mM methylene blue, 0.1 mg catalase, 37°C, 10 min) [Southan 1996]; 2-hydroxy-L-tryptophan (1 mM, 30% inhibition relative to L-tryptophan, 50 mM potassium phosphate, pH 6.5, 10 mM ascorbic acid, 0.01 mM methylene blue, 0.1 mg catalase, 37°C, 10 min) [Southan 1996]; 4-methyl-DL-tryptophan (1 mM, 26% inhibition relative to L-tryptophan, 50 mM potassium phosphate, pH 6.5, 10 mM ascorbic acid, 0.01 mM methylene blue, 0.1 mg catalase, 37°C, 10 min) [Southan 1996]; 5-benzyloxy-DL-tryptophan (1 mM, 2% inhibition relative to L-tryptophan, 50 mM potassium phosphate, pH 6.5, 10 mM ascorbic acid, 0.01 mM methylene blue, 0.1 mg catalase, 37°C, 10 min) [Southan 1996]; 5-bromo-DL-tryptophan (1 mM, 56% inhibition relative to L-tryptophan, 50 mM potassium phosphate, pH 6.5, 10 mM ascorbic acid, 0.01 mM methylene blue, 0.1 mg catalase, 37°C, 10 min) [Southan 1996]

References:
[Badawy 1979] Badawy, A.A. Central role of tryptophan pyrrolase in haem metabolism (1979), Biochem. Soc. Trans., 7, 575-583.
[Littlejohn 2000] Littlejohn, T.K.; Takikawa, O.; Skylas, D.; Jamie, J.F.; Walker, M.J.; Truscott, R.J.W. Expression and purification of recombinant human indoleamine 2,3-dioxygenase (2000), Protein Expr. Purif., 19, 22-29.
[Thomas 1994] Thomas, S.R.; Mohr, D.; Stocker, R. Nitric oxide inhibits indoleamine 2,3-dioxygenase activity in interferon-gamma primed mononuclear phagocytes (1994), J. Biol. Chem., 269, 14457-14464.
[Kudo 2000] Kudo, Y.; Boyd, C.A.R. Human placental indoleamine 2,3-dioxygenase: cellular localization and characterization of an enzyme preventing fetal rejection (2000), Biochim. Biophys. Acta, 1500, 119-124.
[Terentis 2002] Terentis, A.C.; Thomas, S.R.; Takikawa, O.; Littlejohn, T.K.; Truscott, R.J.W.; Armstrong, R.S.; Yeh, S.R.; Stocker, R. The heme environment of recombinant human indoleamine 2,3-dioxygenase: Structural properties and substrate-ligand interactions (2002), J. Biol. Chem., 277, 15788-15794.
[Kwidzinski 2003] Kwidzinski, E.; Bunse, J.; Kovac, A.D.; Ullrich, O.; Zipp, F.; Nitsch, R.; Bechmann, I. IDO (indolamine 2,3-dioxygenase) expression and function in the CNS (2003), Adv. Exp. Med. Biol., 527, 113-118.
[Ferry 2005] Ferry, G.; Ubeaud, C.; Lambert, P.H.; Bertin, S.; Coge, F.; Chomarat, P.; Delagrange, P.; Serkiz, B.; Bouchet, J.P.; Truscott, R.J.W.; Boutin, J.A. Molecular evidence that melatonin is enzymatically oxidized in a different manner than tryptophan: investigations with both indoleamine 2,3-dioxygenase and myeloperoxidase (2005), Biochem. J., 388, 205-215.
[Littlejohn 2003] Littlejohn, T.K.; Takikawa, O.; Truscott, R.J.W.; Walker, M.J. Asp274 and His346 are essential for heme binding and catalytic function of human indolamine 2,3-dioxygenase (2003), J. Biol. Chem., 278, 29525-29531.
[Austin 2004] Austin, C.J.; Mizdrak, J.; Matin, A.; Sirijovski, N.; Kosim-Satyaputra, P.; Willows, R.D.; Roberts, T.H.; Truscott, R.J.; Polekhina, G.; Parker, M.W.; Jamie, J.F. Optimised expression and purification of recombinant human indoleamine 2,3-dioxygenase (2004), Protein Expr. Purif., 37, 392-398.
[Kai 2004] Kai, S.; Goto, S.; Tahara, K.; Sasaki, A.; Tone, S.; Kitano, S. Indolamine 2,3-dioxygenase is necessary for cytolytic activity of natural killer cells (2004), Scand. J. Immunol., 59, 177-182.
[Meisel 2004] Meisel, R.; Zibert, A.; Laryea, M.; Gobel, U.; Daubener, W.; Dilloo, D. Human bone marrow stromal cells inhibit allogeneic T-cell responses by indoleamine 2,3-dioxygenase-mediated tryptophan degradation (2004), Blood, 103, 4619-4621.
[Daubener 2001] Daubener, W.; Spors, B.; Hucke, C.; Adam, R.; Stins, M.; Kim, K.S.; Schroten, H. Restriction of Toxoplasma gondii growth in human brain microvascular endothelial cells by activation of indoleamine 2,3-dioxygenase (2001), Infect. Immun., 69, 6527-6531.
[Southan 1996] Southan, M.D.; Truscott, R.J.W.; Jamie, J.F.; Pelosi, L.; Walker, M.J.; Maeda, H.; Iwamoto, Y.; Tone, S. Structural requirements of the competitive binding site of recombinant human indoleamine 2,3-dioxygenase (1996), Med. Chem. Res., 6, 343-352.
[Yasui 1986] Yasui, H.; Takai, K.; Yoshida, R.; Hayaishi, O. Interferon enhances tryptophan metabolism by inducing pulmonary indoleamine 2,3-dioxygenase: its possible occurrence in cancer patients (1986), Proc. Natl. Acad. Sci. USA, 83, 6622-6626.
[Thomas 1999] Thomas, S.R.; Stocker, R. Redox reactions related to indoleamine 2,3-dioxygenase and tryptophan metabolism along the kynurenine pathway (1999), Redox Rep., 4, 199-220.
[Takikawa 2005] Takikawa, O. Biochemical and medical aspects of the indoleamine 2,3-dioxygenase-initiated L-tryptophan metabolism (2005), Biochem. Biophys. Res. Commun., 338, 12-19.
[Papadopoulou 2005] Papadopoulou, N.D.; Mewies, M.; McLean, K.J.; Seward, H.E.; Svistunenko, D.A.; Munro, A.W.; Raven, E.L. Redox and spectroscopic properties of human indoleamine 2,3-dioxygenase and a His303Ala variant: implications for catalysis (2005), Biochemistry, 44, 14318-14328.
[Samelson-Jones 2006] Samelson-Jones, B.J.; Yeh, S.R. Interactions between nitric oxide and indoleamine 2,3-dioxygenase (2006), Biochemistry, 45, 8527-8538.
[Vottero 2006] Vottero, E.; Balgi, A.; Woods, K.; Tugendreich, S.; Melese, T.; Andersen, R.J.; Mauk, A.G.; Roberge, M. Inhibitors of human indoleamine 2,3-dioxygenase identified with a target-based screen in yeast (2006), Biotechnol. J., 1, 282-288.
[Sugimoto 2006] Sugimoto, H.; Oda, S.; Otsuki, T.; Hino, T.; Yoshida, T.; Shiro, Y. Crystal structure of human indoleamine 2,3-dioxygenase: catalytic mechanism of O2 incorporation by a heme-containing dioxygenase (2006), Proc. Natl. Acad. Sci. USA, 103, 2611-2616.
[Austin 2009] Austin, C.J.; Astelbauer, F.; Kosim-Satyaputra, P.; Ball, H.J.; Willows, R.D.; Jamie, J.F.; Hunt, N.H. Mouse and human indoleamine 2,3-dioxygenase display some distinct biochemical and structural properties (2009), Amino Acids, 36, 99-106.
[Basran 2008] Basran, J.; Rafice, S.A.; Chauhan, N.; Efimov, I.; Cheesman, M.R.; Ghamsari, L.; Raven, E.L. A kinetic, spectroscopic, and redox study of human tryptophan 2,3-dioxygenase (2008), Biochemistry, 47, 4752-4760.
[Chauhan 2008] Chauhan, N.; Basran, J.; Efimov, I.; Svistunenko, D.A.; Seward, H.E.; Moody, P.C.; Raven, E.L. The role of serine 167 in human indoleamine 2,3-dioxygenase: a comparison with tryptophan 2,3-dioxygenase (2008), Biochemistry, 47, 4761-4769.
[Macchiarulo 2007] Macchiarulo, A.; Nuti, R.; Bellocchi, D.; Camaioni, E.; Pellicciari, R. Molecular docking and spatial coarse graining simulations as tools to investigate substrate recognition, enhancer binding and conformational transitions in indoleamine-2,3-dioxygenase (IDO) (2007), Biochim. Biophys. Acta, 1774, 1058-1068.
[Werner 2007] Werner, E.R.; Werner-Felmayer, G. Substrate and cofactor requirements of indoleamine 2,3-dioxygenase in interferon-gamma-treated cells: utilization of oxygen rather than superoxide (2007), Curr. Drug Metab., 8, 201-203.
[King 2007] King, N.J.; Thomas, S.R. Molecules in focus: indoleamine 2,3-dioxygenase (2007), Int. J. Biochem. Cell Biol., 39, 2167-2172.
[Batabyal 2007] Batabyal, D.; Yeh, S.R. Human tryptophan dioxygenase: a comparison to indoleamine 2,3-dioxygenase (2007), J. Am. Chem. Soc., 129, 15690-15701.
[Thomas 2007] Thomas, S.R.; Terentis, A.C.; Cai, H.; Takikawa, O.; Levina, A.; Lay, P.A.; Freewan, M.; Stocker, R. Post-translational regulation of human indoleamine 2,3-dioxygenase activity by nitric oxide (2007), J. Biol. Chem., 282, 23778-23787.
[Yuasa 2007] Yuasa, H.J.; Takubo, M.; Takahashi, A.; Hasegawa, T.; Noma, H.; Suzuki, T. Evolution of vertebrate indoleamine 2,3-dioxygenases (2007), J. Mol. Evol., 65, 705-714.
[Macchiarulo 2009] Macchiarulo, A.; Camaioni, E.; Nuti, R.; Pellicciari, R. Highlights at the gate of tryptophan catabolism: a review on the mechanisms of activation and regulation of indoleamine 2,3-dioxygenase (IDO), a novel target in cancer disease (2009), Amino Acids, 37, 219-229.
[Rafice 2009] Rafice, S.A.; Chauhan, N.; Efimov, I.; Basran, J.; Raven, E.L. Oxidation of L-tryptophan in biology: a comparison between tryptophan 2,3-dioxygenase and indoleamine 2,3-dioxygenase (2009), Biochem. Soc. Trans., 37, 408-412.
[Nakashima 2008] Nakashima, H.; Uto, Y.; Nakata, E.; Nagasawa, H.; Ikkyu, K.; Hiraoka, N.; Nakashima, K.; Sasaki, Y.; Sugimoto, H.; Shiro, Y.; Hashimoto, T.; Okamoto, Y.; Asakawa, Y.; Hori, H. Synthesis and biological activity of 1-methyl-tryptophan-tirapazamine hybrids as hypoxia-targeting indoleamine 2,3-dioxygenase inhibitors (2008), Bioorg. Med. Chem., 16, 8661-8669.
[Curti 2009] Curti, A.; Trabanelli, S.; Salvestrini, V.; Baccarani, M.; Lemoli, R.M. The role of indoleamine 2,3-dioxygenase in the induction of immune tolerance: focus on hematology (2009), Blood, 113, 2394-2401.
[Lu 2009] Lu, C.; Lin, Y.; Yeh, S.R. Inhibitory substrate binding site of human indoleamine 2,3-dioxygenase (2009), J. Am. Chem. Soc., 131, 12866-12867.
[Fukumura 2009] Fukumura, E.; Sugimoto, H.; Misumi, Y.; Ogura, T.; Shiro, Y. Cooperative binding of L-trp to human tryptophan 2,3-dioxygenase: resonance Raman spectroscopic analysis (2009), J. Biochem., 145, 505-515.
[Nickel 2009] Nickel, E.; Nienhaus, K.; Lu, C.; Yeh, S.R.; Nienhaus, G.U. Ligand and substrate migration in human indoleamine 2,3-dioxygenase (2009), J. Biol. Chem., 284, 31548-31554.
[Kumar 2008a] Kumar, S.; Malachowski, W.P.; DuHadaway, J.B.; LaLonde, J.M.; Carroll, P.J.; Jaller, D.; Metz, R.; Prendergast, G.C.; Muller, A.J. Indoleamine 2,3-dioxygenase is the anticancer target for a novel series of potent naphthoquinone-based inhibitors (2008), J. Med. Chem., 51, 1706-1718.
[Kumar 2008b] Kumar, S.; Jaller, D.; Patel, B.; LaLonde, J.M.; DuHadaway, J.B.; Malachowski, W.P.; Prendergast, G.C.; Muller, A.J. Structure based development of phenylimidazole-derived inhibitors of indoleamine 2,3-dioxygenase (2008), J. Med. Chem., 51, 4968-4977.
[Yue 2009] Yue, E.W.; Douty, B.; Wayland, B.; Bower, M.; Liu, X.; Leffet, L.; Wang, Q.; Bowman, K.J.; Hansbury, M.J.; Liu, C.; Wei, M.; Li, Y.; Wynn, R.; Burn, T.C.; Koblish, H.K.; Fridman, J.S.; Metcalf, B.; Scherle, P.A.; Combs, A.P. Discovery of potent competitive inhibitors of indoleamine 2,3-dioxygenase with in vivo pharmacodynamic activity and efficacy in a mouse melanoma model (2009), J. Med. Chem., 52, 7364-7367.
[Zelante 2009] Zelante, T.; Fallarino, F.; Bistoni, F.; Puccetti, P.; Romani, L. Indoleamine 2,3-dioxygenase in infection: the paradox of an evasive strategy that benefits the host (2009), Microbes Infect., 11, 133-141.
[Arefayene 2009] Arefayene, M.; Philips, S.; Cao, D.; Mamidipalli, S.; Desta, Z.; Flockhart, D.A.; Wilkes, D.S.; Skaar, T.C. Identification of genetic variants in the human indoleamine 2,3-dioxygenase (IDO1) gene, which have altered enzyme activity (2009), Pharmacogenet. Genomics, 19, 464-476.
[Nishizawa 2010] Nishizawa, H.; Kato, T.; Ota, S.; Nishiyama, S.; Pryor-Koishi, K.; Suzuki, M.; Tsutsumi, M.; Inagaki, H.; Kurahashi, H.; Udagawa, Y. Genetic variation in the indoleamine 2,3-dioxygenase gene in pre-eclampsia (2010), Am. J. Reprod. Immunol., 64, 68-76.
[Yanagisawa 2010] Yanagisawa, S.; Sugimoto, H.; Shiro, Y.; Ogura, T. A specific interaction of L-tryptophan with CO of CO-bound indoleamine 2,3-dioxygenase identified by resonance Raman spectroscopy (2010), Biochemistry, 49, 10081-10088.
[Pearson 2010] Pearson, J.T.; Siu, S.; Meininger, D.P.; Wienkers, L.C.; Rock, D.A. In vitro modulation of cytochrome P450 reductase supported indoleamine 2,3-dioxygenase activity by allosteric effectors cytochrome b5 and methylene blue (2010), Biochemistry, 49, 2647-2656.
[Lu 2010] Lu, C.; Lin, Y.; Yeh, S.R. Spectroscopic studies of ligand and substrate binding to human indoleamine 2,3-dioxygenase (2010), Biochemistry, 49, 5028-5034.
[Matsuno 2010] Matsuno, K.; Takai, K.; Isaka, Y.; Unno, Y.; Sato, M.; Takikawa, O.; Asai, A. S-benzylisothiourea derivatives as small-molecule inhibitors of indoleamine-2,3-dioxygenase (2010), Bioorg. Med. Chem. Lett., 20, 5126-5129.
[Soerensen 2011] Soerensen, R.B.; Hadrup, S.R.; Svane, I.M.; Hjortso, M.C.; Thor Straten, P.; Andersen, M.H. Indoleamine 2,3-dioxygenase specific, cytotoxic T cells as immune regulators (2011), Blood, 117, 2200-2210.
[Juergens 2010] Juergens, B.; Fuchs, D.; Reichenbach, J.; Heitger, A. Intact indoleamine 2,3-dioxygenase activity in human chronic granulomatous disease (2010), Clin. Immunol., 137, 1-4.
[John 2010] John, S.; Thangapandian, S.; Sakkiah, S.; Lee, K.W. Identification of potent virtual leads to design novel indoleamine 2,3-dioxygenase inhibitors: pharmacophore modeling and molecular docking studies (2010), Eur. J. Med. Chem., 45, 4004-4012.
[Di Pucchio 2010] Di Pucchio, T.; Danese, S.; De Cristofaro, R.; Rutella, S. Inhibitors of indoleamine 2,3-dioxygenase: a review of novel patented lead compounds (2010), Expert Opin. Ther. Pat., 20, 229-250.
[Matteoli 2010] Matteoli, G.; Mazzini, E.; Iliev, I.D.; Mileti, E.; Fallarino, F.; Puccetti, P.; Chieppa, M.; Rescigno, M. Gut CD103+ dendritic cells express indoleamine 2,3-dioxygenase which influences T regulatory/T effector cell balance and oral tolerance induction (2010), Gut, 59, 595-604.
[Mailankot 2010] Mailankot, M.; Nagaraj, R.H. Induction of indoleamine 2,3-dioxygenase by interferon-gamma in human lens epithelial cells: apoptosis through the formation of 3-hydroxykynurenine (2010), Int. J. Biochem. Cell Biol., 42, 1446-1454.
[Jiang 2010] Jiang, G.M.; He, Y.W.; Fang, R.; Zhang, G.; Zeng, J.; Yi, Y.M.; Zhang, S.; Bu, X.Z.; Cai, S.H.; Du, J. Sodium butyrate down-regulation of indoleamine 2, 3-dioxygenase at the transcriptional and post-transcriptional levels (2010), Int. J. Biochem. Cell Biol., 42, 1840-1846.
[Davydov 2010] Davydov, R.M.; Chauhan, N.; Thackray, S.J.; Anderson, J.L.; Papadopoulou, N.D.; Mowat, C.G.; Chapman, S.K.; Raven, E.L.; Hoffman, B.M. Probing the ternary complexes of indoleamine and tryptophan 2,3-dioxygenases by cryoreduction EPR and ENDOR spectroscopy (2010), J. Am. Chem. Soc., 132, 5494-5500.
[Tattevin 2010] Tattevin, P.; Monnier, D.; Tribut, O.; Dulong, J.; Bescher, N.; Mourcin, F.; Uhel, F.; Le Tulzo, Y.; Tarte, K. Enhanced indoleamine 2,3-dioxygenase activity in patients with severe sepsis and septic shock (2010), J. Infect. Dis., 201, 956-966.
[Roehrig 2010] Roehrig, U.F.; Awad, L.; Grosdidier, A.; Larrieu, P.; Stroobant, V.; Colau, D.; Cerundolo, V.; Simpson, A.J.; Vogel, P.; Van den Eynde, B.J.; Zoete, V.; Michielin, O. Rational design of indoleamine 2,3-dioxygenase inhibitors (2010), J. Med. Chem., 53, 1172-1189.
[Mao 2011] Mao, R.; Zhang, J.; Jiang, D.; Cai, D.; Levy, J.M.; Cuconati, A.; Block, T.M.; Guo, J.T.; Guo, H. Indoleamine 2,3-dioxygenase mediates the antiviral effect of gamma interferon against hepatitis B virus in human hepatocyte-derived cells (2011), J. Virol., 85, 1048-1057.
[Mouratidis 2010] Mouratidis, P.X.; George, A.J. Transfection of indoleamine 2,3 dioxygenase in primary endothelial cells (2010), Methods Mol. Biol., 616, 149-159.
[Orabona 2011] Orabona, C.; Grohmann, U. Indoleamine 2,3-dioxygenase and regulatory function: tryptophan starvation and beyond (2011), Methods Mol. Biol., 677, 269-280.
[Capece 2010] Capece, L.; Arrar, M.; Roitberg, A.E.; Yeh, S.R.; Marti, M.A.; Estrin, D.A. Substrate stereo-specificity in tryptophan dioxygenase and indoleamine 2,3-dioxygenase (2010), Proteins, 78, 2961-2972.
[Fatokun 2013] Fatokun, A.A.; Hunt, N.H.; Ball, H.J. Indoleamine 2,3-dioxygenase 2 (IDO2) and the kynurenine pathway: characteristics and potential roles in health and disease (2013), Amino Acids, 45, 1319-1329.
[Capece 2011] Capece, L.; Lewis-Ballester, A.; Marti, M.A.; Estrin, D.A.; Yeh, S.R. Molecular basis for the substrate stereoselectivity in tryptophan dioxygenase (2011), Biochemistry, 50, 10910-10918.
[Eleftheriadis 2012] Eleftheriadis, T.; Pissas, G.; Karioti, A.; Antoniadi, G.; Liakopoulos, V.; Dafopoulou, K.; Pournaras, S.; Koukoulis, G.; Stefanidis, I. The indoleamine 2,3-dioxygenase inhibitor 1-methyl-tryptophan suppresses mitochondrial function, induces aerobic glycolysis and decreases interleukin-10 production in human lymphocytes (2012), Immunol. Invest., 41, 507-520.
[Freewan 2013] Freewan, M.; Rees, M.D.; Plaza, T.S.; Glaros, E.; Lim, Y.J.; Wang, X.S.; Yeung, A.W.; Witting, P.K.; Terentis, A.C.; Thomas, S.R. Human indoleamine 2,3-dioxygenase is a catalyst of physiological heme peroxidase reactions: implications for the inhibition of dioxygenase activity by hydrogen peroxide (2013), J. Biol. Chem., 288, 1548-1567.
[Kuo 2012] Kuo, H.H.; Mauk, A.G. Indole peroxygenase activity of indoleamine 2,3-dioxygenase (2012), Proc. Natl. Acad. Sci. USA, 109, 13966-13971.
[Pantouris 2014] Pantouris, G.; Serys, M.; Yuasa, H.J.; Ball, H.J.; Mowat, C.G. Human indoleamine 2,3-dioxygenase-2 has substrate specificity and inhibition characteristics distinct from those of indoleamine 2,3-dioxygenase-1 (2014), Amino Acids, 46, 2155-2163 .
[Kolawole 2015] Kolawole, A.O.; Hixon, B.P.; Dameron, L.S.; Chrisman, I.M.; Smirnov, V.V. Catalytic activity of human indoleamine 2,3-dioxygenase (hIDO1) at low oxygen (2015), Arch. Biochem. Biophys., 570, 47-57 .
[Alvarez 2016] Alvarez, L.; Lewis-Ballester, A.; Roitberg, A.; Estrin, D.A.; Yeh, S.R.; Marti, M.A.; Capece, L. Structural study of a flexible active site loop in human indoleamine 2,3-dioxygenase and its functional implications (2016), Biochemistry, 55, 2785-2793 .
[Nienhaus 2017] Nienhaus, K.; Nickel, E.; Nienhaus, G.U. Substrate binding in human indoleamine 2,3-dioxygenase 1 a spectroscopic analysis (2017), Biochim. Biophys. Acta, 1865, 453-463 .
[Cheng 2014] Cheng, M.F.; Hung, M.S.; Song, J.S.; Lin, S.Y.; Liao, F.Y.; Wu, M.H.; Hsiao, W.; Hsieh, C.L.; Wu, J.S.; Chao, Y.S.; Shih, C.; Wu, S.Y.; Ueng, S.H. Discovery and structure-activity relationships of phenyl benzenesulfonylhydrazides as novel indoleamine 2,3-dioxygenase inhibitors (2014), Bioorg. Med. Chem. Lett., 24, 3403-3406 .
[Tomek 2017] Tomek, P.; Palmer, B.D.; Flanagan, J.U.; Sun, C.; Raven, E.L.; Ching, L.M. Discovery and evaluation of inhibitors to the immunosuppressive enzyme indoleamine 2,3-dioxygenase 1 (IDO1) probing the active site-inhibitor interactions (2017), Eur. J. Med. Chem., 126, 983-996 .
[Eleftheriadis 2015] Eleftheriadis, T.; Pissas, G.; Antoniadi, G.; Liakopoulos, V.; Stefanidis, I. Indoleamine 2,3-dioxygenase depletes tryptophan, activates general control non-derepressible 2 kinase and down-regulates key enzymes involved in fatty acid synthesis in primary human CD4+ T cells (2015), Immunology, 146, 292-300 .
[Booth 2015] Booth, E.S.; Basran, J.; Lee, M.; Handa, S.; Raven, E.L. Substrate oxidation by indoleamine 2,3-dioxygenase evidence for a common reaction mechanism (2015), J. Biol. Chem., 290, 30924-30930 .
[Yuasa 2015] Yuasa, H.J.; Ball, H.J. Efficient tryptophan-catabolizing activity is consistently conserved through evolution of TDO enzymes, but not IDO enzymes (2015), J. Exp. Zool. B, 324, 128-140 .
[Wu 2015] Wu, J.S.; Lin, S.Y.; Liao, F.Y.; Hsiao, W.C.; Lee, L.C.; Peng, Y.H.; Hsieh, C.L.; Wu, M.H.; Song, J.S.; Yueh, A.; Chen, C.H.; Yeh, S.H.; Liu, C.Y.; Lin, S.Y.; Yeh, T.K.; Hsu, J.T.; Shih, C.; Ueng, S.H.; Hung, M.S.; Wu, S.Y. Identification of substituted naphthotriazolediones as novel tryptophan 2,3-dioxygenase (TDO) inhibitors through structure-based virtual screening (2015), J. Med. Chem., 58, 7807-7819 .
[Li 2017] Li, R.; Li, H.; Sun, Q.; Liu, L.; Zhang, C.; Ren, X. Indoleamine 2,3-dioxygenase regulates T cell activity through Vav1/Rac pathway (2017), Mol. Immunol., 81, 102-107 .
[Gonzalez Esquivel 2017] Gonzalez Esquivel, D.; Ramirez-Ortega, D.; Pineda, B.; Castro, N.; Rios, C.; Perez de la Cruz, V. Kynurenine pathway metabolites and enzymes involved in redox reactions (2017), Neuropharmacology, 112, 331-345 .
[Costabile 2017] Costabile, M.; Bassal, N.K.; Gerber, J.P.; Hughes, B.P. Inhibition of indoleamine 2,3-dioxygenase activity by fatty acids and prostaglandins A structure function analysis (2017), Prostaglandins Leukot. Essent. Fatty Acids, 122, 7-15 .
[Yanagisawa 2019] Yanagisawa, S.; Kayama, K.; Hara, M.; Sugimoto, H.; Shiro, Y.; Ogura, T. UV Resonance Raman characterization of a substrate bound to human indoleamine 2,3-dioxygenase 1 (2019), Biophys. J., 117, 706-716 .
[Roehrig 2019] Roehrig, U.F.; Reynaud, A.; Majjigapu, S.R.; Vogel, P.; Pojer, F.; Zoete, V. Inhibition mechanisms of indoleamine 2,3-dioxygenase 1 (IDO1) (2019), J. Med. Chem., 62, 8784-8795 .
[Ning 2021] Ning, X.L.; Li, Y.Z.; Huo, C.; Deng, J.; Gao, C.; Zhu, K.R.; Wang, M.; Wu, Y.X.; Yu, J.L.; Ren, Y.L.; Luo, Z.Y.; Li, G.; Chen, Y.; Wang, S.Y.; Peng, C.; Yang, L.L.; Wang, Z.Y.; Wu, Y.; Qian, S.; Li, G.B. X-ray structure-guided discovery of a potent, orally bioavailable, dual human indoleamine/tryptophan 2,3-dioxygenase (hIDO/hTDO) inhibitor that shows activity in a mouse model of Parkinsons disease (2021), J. Med. Chem., 64, 8303-8332 .